Causal activity model. Organism: Homo sapiens.

1. cytokine activity, enabled by IL31 [PMID 15627637]
   input: IL31RA [PMID 15627637]
   occurs in: extracellular region [PMID 15627637]
   part of: cytokine-mediated signaling pathway [PMID 15627637]
   directly positively regulates (+) step 2 (IL31RA cytokine receptor activity) [PMID 15627637]
2. cytokine receptor activity, enabled by IL31RA [PMID 15627637]
   input: OSMR [PMID 15627637]
   occurs in: plasma membrane [PMID 15627637]
   part of: cytokine-mediated signaling pathway [PMID 15627637]
   directly positively regulates (+) step 3 (OSMR coreceptor activity) [PMID 15627637]
3. coreceptor activity, enabled by OSMR [PMID 15627637]
   input: JAK1 [PMID 15627637]
   occurs in: plasma membrane [PMID 15627637]
   part of: cytokine-mediated signaling pathway [PMID 15627637]
   directly positively regulates (+) step 4 (JAK1 protein tyrosine kinase activity) [PMID 15627637]
4. protein tyrosine kinase activity, enabled by JAK1 [PMID 1848670]
   input: STAT3 [PMID 32750333, PMID 9188471]
   occurs in: cytoplasmic side of plasma membrane [PMID 1848670]
   part of: cytokine-mediated signaling pathway [PMID 15627637]
   directly positively regulates (+) step 5 (STAT3 DNA-binding transcription factor activity, RNA polymerase II-specific) [PMID 15627637]
5. DNA-binding transcription factor activity, RNA polymerase II-specific, enabled by STAT3 [PMID 32929201]
   occurs in: nucleus [PMID 16285960]
   part of: cytokine-mediated signaling pathway [PMID 15627637]

Gene products: IL31, IL31RA, JAK1, OSMR, STAT3

Model: IL31 signaling pathway involving IL31RA-OSMR (human)